Pathway: Antibiotic biosynthesis
Organism: Streptomyces venezuelae

Class: Antibiotic biosynthesis

Member: dTDP-3-amino-3,4,6-trideoxy-alpha-D-glucose transaminase, gene desV, UniProt Q9ZGH4, EC 2.6.1.106
  dTDP-3-amino-3,4,6-trideoxy-alpha-D-glucose + 2-oxoglutarate = dTDP-3-dehydro-4,6-dideoxy-alpha-D-glucose + L-glutamate [RHEA:39907] PMID:17456741
  Cofactors: pyridoxal 5'-phosphate
  Function: Involved in the biosynthesis of dTDP-alpha-D-desosamine, a sugar found in several bacterial macrolide antibiotics. Catalyzes the reversible transfer of the amino group from L-glutamate to the C-3 position of dTDP-3-keto-4,6-deoxyglucose to yield dTDP-3-amino-3,4,6-trideoxyglucose.
  Evidence for the pathway: curator inference
Member: dTDP-3-amino-3,4,6-trideoxy-alpha-D-glucopyranose N,N-dimethyltransferase, gene desVI, UniProt Q9ZGH6, EC 2.1.1.234
  dTDP-3-amino-3,4,6-trideoxy-alpha-D-glucose + 2 S-adenosyl-L-methionine => dTDP-alpha-D-desosamine + 2 S-adenosyl-L-homocysteine + 2 H(+) [RHEA:31759] PMID:12119032
  Function: S-adenosyl-L-methionine-dependent methyltransferase involved in the biosynthesis of desosamine, found in certain macrolide antibiotics such as erthyromycin, azithromycin, clarithromycin, and methymycin. Catalyzes the last step in the biosynthesis of dTDP-desosamine, i.e. the N,N-dimethylation of the 3-amino group of dTDP-3-amino-3,4,6-trideoxy-alpha-D-glucose.
  Evidence for the pathway: experimental (PMID:9770448)
Member: 10-deoxymethynolide desosaminyltransferase, gene desVII, UniProt Q9ZGH7, EC 2.4.1.277
  10-deoxymethynolide + dTDP-alpha-D-desosamine = 10-deoxymethymycin + dTDP + H(+) [RHEA:31627] PMID:15161264, PMID:17049185, PMID:20695498
  Evidence for the pathway: curator inference (PMID:20695498)
Member: Protein DesVIII, gene desVIII, UniProt Q9ZGH8
  Function: Involved in the biosynthesis of the macrolide antibiotics methymycin, neomethymycin, narbomycin, and pikromycin. DesVIII assists the folding of the DesVII polypeptide. However, unlike chaperones, it remains bound to DesVII during catalysis, forming a tight DesVII/DesVIII complex. Although the formation of the DesVII/DesVIII complex is essential for the catalytic activity, DesVIII is unlikely to be involved in catalysis directly.
  Evidence for the pathway: curator inference (PMID:20695498)
Member: Pikromycin polyketide synthase component PikAI, gene pikAI, UniProt Q9ZGI5, EC 2.3.1.239, 2.3.1.240
  5 (S)-methylmalonyl-CoA + malonyl-CoA + 5 NADPH + 11 H(+) = 10-deoxymethynolide + 6 CO2 + 5 NADP(+) + 6 CoA + 2 H2O [RHEA:43056] PMID:10421766, PMID:19437523
  6 (S)-methylmalonyl-CoA + malonyl-CoA + 5 NADPH + 12 H(+) = narbonolide + 7 CO2 + 5 NADP(+) + 7 CoA + 2 H2O [RHEA:42844] PMID:10421766, PMID:19437523
  Cofactors: pantetheine 4'-phosphate
  Evidence for the pathway: curator inference (PMID:19027305, PMID:9770448)
Member: Pikromycin polyketide synthase component PikAII, gene pikAII, UniProt Q9ZGI4, EC 2.3.1.239, 2.3.1.240
  5 (S)-methylmalonyl-CoA + malonyl-CoA + 5 NADPH + 11 H(+) = 10-deoxymethynolide + 6 CO2 + 5 NADP(+) + 6 CoA + 2 H2O [RHEA:43056] PMID:10421766, PMID:21570406
  6 (S)-methylmalonyl-CoA + malonyl-CoA + 5 NADPH + 12 H(+) = narbonolide + 7 CO2 + 5 NADP(+) + 7 CoA + 2 H2O [RHEA:42844] PMID:10421766, PMID:21570406
  Cofactors: pantetheine 4'-phosphate
  Evidence for the pathway: curator inference (PMID:19027305, PMID:9770448)
Member: Pikromycin polyketide synthase component PikAIII, gene pikAIII, UniProt Q9ZGI3, EC 2.3.1.239, 2.3.1.240
  5 (S)-methylmalonyl-CoA + malonyl-CoA + 5 NADPH + 11 H(+) = 10-deoxymethynolide + 6 CO2 + 5 NADP(+) + 6 CoA + 2 H2O [RHEA:43056] PMID:10421766, PMID:24965656
  6 (S)-methylmalonyl-CoA + malonyl-CoA + 5 NADPH + 12 H(+) = narbonolide + 7 CO2 + 5 NADP(+) + 7 CoA + 2 H2O [RHEA:42844] PMID:10421766, PMID:24965656
  Cofactors: pantetheine 4'-phosphate
  Evidence for the pathway: curator inference (PMID:19027305, PMID:9770448)
Member: Pikromycin polyketide synthase component PikAIV, gene pikAIV, UniProt Q9ZGI2, EC 2.3.1.239, 2.3.1.240
  5 (S)-methylmalonyl-CoA + malonyl-CoA + 5 NADPH + 11 H(+) = 10-deoxymethynolide + 6 CO2 + 5 NADP(+) + 6 CoA + 2 H2O [RHEA:43056] PMID:10421766, PMID:12379101, PMID:12733905, PMID:17719493
  6 (S)-methylmalonyl-CoA + malonyl-CoA + 5 NADPH + 12 H(+) = narbonolide + 7 CO2 + 5 NADP(+) + 7 CoA + 2 H2O [RHEA:42844] PMID:10421766, PMID:12379101, PMID:12733905, PMID:17719493
  Cofactors: pantetheine 4'-phosphate
  Regulation: Irreversibly inhibited by (2S,3R,4S)-2,4-dihydroxy-3-methylhexyl-phosphonic acid and (3R,4S)-4-hydroxy-3-methyl-2-oxohexyl-phosphonic acid.
  Function: Involved in the biosynthesis of 12- and 14-membered ring macrolactone antibiotics such as methymycin and neomethymycin, and pikromycin and narbomycin, respectively. Component of the pikromycin PKS which catalyzes the biosynthesis of both precursors 10-deoxymethynolide (12-membered ring macrolactone) and narbonolide (14-membered ring macrolactone). Chain elongation through PikAI, PikAII and PikAIII followed by thioesterase catalyzed termination results in the production of 10-deoxymethynolide, while continued elongation through PikAIV, followed by thioesterase (TE) catalyzed cyclization results in the biosynthesis of the narbonolide. The thioesterase can use a series of diketide-N-acetylcysteamine (SNAC) thioesters, but has a strong preference for the 2-methyl-3-ketopentanoyl-SNAC over the stereoisomers of 2-methyl-3-hydroxyacyl-SNAC (PubMed:12379101, PubMed:12733905).
  Evidence for the pathway: curator inference (PMID:19027305, PMID:9770448)
Member: Thioesterase PikA5, gene pikAV, UniProt Q9ZGI1, EC 3.1.2.-
  Function: Involved in the biosynthesis of 12- and 14-membered ring macrolactone antibiotics such as methymycin, neomethymycin, narbomycin and pikromycin (PubMed:10421766, PubMed:9770448). Responsible for removing mis-formed acyl moieties (aberrant decarboxylation) that are bound to the PKS and could block it (PubMed:10421766, PubMed:12368286). Catalyzes the cleavage of methylmalonyl-[acp] (PubMed:12368286). It exhibits some acyl-group specificity, and catalyzes the cleavage of propionyl and butyryl derivatives faster than acetyl malonyl or methylmalonyl derivatives (PubMed:12368286).
  Evidence for the pathway: experimental (PMID:9770448)
Member: Cytochrome P450 monooxygenase PikC, gene pikC, UniProt O87605, EC 1.14.15.33
  narbomycin + 2 reduced [2Fe-2S]-[ferredoxin] + O2 + 2 H(+) = pikromycin + 2 oxidized [2Fe-2S]-[ferredoxin] + H2O [RHEA:39887] PMID:16825192, PMID:19124459, PMID:19833867, PMID:24627965, PMID:9778370, PMID:9831532
  narbomycin + 2 reduced [2Fe-2S]-[ferredoxin] + O2 + 2 H(+) = neopikromycin + 2 oxidized [2Fe-2S]-[ferredoxin] + H2O [RHEA:40531] PMID:16825192, PMID:19124459, PMID:19833867, PMID:24627965, PMID:9778370, PMID:9831532
  narbomycin + 4 reduced [2Fe-2S]-[ferredoxin] + 2 O2 + 4 H(+) = novapikromycin + 4 oxidized [2Fe-2S]-[ferredoxin] + 2 H2O [RHEA:40535] PMID:16825192, PMID:19124459, PMID:19833867, PMID:24627965, PMID:9778370, PMID:9831532
  10-deoxymethymycin + 2 reduced [2Fe-2S]-[ferredoxin] + O2 + 2 H(+) = methymycin + 2 oxidized [2Fe-2S]-[ferredoxin] + H2O [RHEA:40539] PMID:16825192, PMID:19124459, PMID:19833867, PMID:24627965, PMID:9778370, PMID:9831532
  10-deoxymethymycin + 2 reduced [2Fe-2S]-[ferredoxin] + O2 + 2 H(+) = neomethymycin + 2 oxidized [2Fe-2S]-[ferredoxin] + H2O [RHEA:40543] PMID:16825192, PMID:19124459, PMID:19833867, PMID:24627965, PMID:9778370, PMID:9831532
  10-deoxymethymycin + 4 reduced [2Fe-2S]-[ferredoxin] + 2 O2 + 4 H(+) = novamethymycin + 4 oxidized [2Fe-2S]-[ferredoxin] + 2 H2O [RHEA:40547] PMID:16825192, PMID:19124459, PMID:19833867, PMID:24627965, PMID:9778370, PMID:9831532
  Cofactors: heme
  Evidence for the pathway: experimental (PMID:16825192, PMID:19124459, PMID:19833867, PMID:24627965, PMID:9770448, PMID:9778370, PMID:9831532)
